Pathway figure: Fatty acid degradation pathway in C
Paper: Cellular Analysis and Comparative Transcriptomics Reveal the Tolerance Mechanisms of Candida tropicalis Toward Phenol. Hanyu Wang, et al. Front Microbiol. 2020;11:544. PMC7179700, F7

Caption: Fatty acid degradation pathway in C. tropicalis SHC-03. Known enzymatic reactions in C. tropicalis are shown in bold font. Expression levels of genes with values of log2(fold change) in response to 2.0 g/L phenol, compared with the control group, are shown. NA, none annotated.
